Immunosenescence and its correlation to disease characteristics in COPD
Targeting immunosenescence in lung diseases: mechanistic insights and clinical interventions. Yin Zhang, et al. BMC Med. 2026;24(NA). PMC13181960, F2

Immunosenescence and its correlation to disease characteristics in COPD. Macrophages. Alveolar macrophages in COPD patients exhibit decreased levels SIRT1 and Klotho, along with elevated p21CIP1 levels, indicating the presence of macrophage senescence. These macrophages have decreased Nrf2 expression as well as increased release of MMP-9, IL-6, IL-8, and TNF-α through the activation of the NF-kB pathway, thereby promoting airway inflammation and tissue damage in COPD in some degree. T Cells. Peripheral blood T cells from patients with COPD show more CD28null cells. CD8+CD28null T cells, and CD8+CD28null NKT-like cells secrete increased amounts of perforin and granzyme, promoting tissue damage, as well as higher IFN-γ and TNF-α, contributing to lung inflammation. Other features of T cell senescence include decreased proportion of naïve T cells, with a higher fraction of senescent naïve T cells expressing senescence and late differentiation markers (KLRG1+CD57+PD1+). Additionally, CD8+ naïve T cells predominantly shifted toward TEMRA cells. Expression levels of GCR and SIRT1 declined, correlating with the secretion of proinflammatory factors (IFN-γ and TNF-α) and corticosteroid resistance. Additionally, CS exposure induces increased expression of RORγt and IL-13, indicating heightened Th17 and Th2 responses, which contribute to lung inflammation and iBALT formation. COPD chronic obstructive pulmonary disease, SIRT Sirtuin, Nrf2 nuclear factor erythroid 2-related factor 2, MMP matrix metalloproteinase, IL interleukin, TNFα tumor necrosis factor alpha, NF-kB nuclear factor kappa-light-chain-enhancer of activated B cells, NKT natural killer T cell, IFN-γ interferon-gamma, KLRG1 killer cell lectin-like receptor subfamily G, PD1 programmed cell death protein 1, TEMRA terminally differentiated effector memory T cell, GCR glucocorticoid receptor, CS cigarette smoke; RORγt, retinoic acid-related orphan receptor gamma t; Th, T-helper; iBALT, inducible bronchus-associated lymphoid tissue

Possible Homo sapiens genes, matched automatically to the figure's text: HDAC2, CD4, KLRG1
